RHEA:53764: allocholate + lithocholoyl-CoA = allocholoyl-CoA + lithocholate

Left side:
- allocholate: CHEBI:137661; formula C24H39O5, charge -1; SMILES C[C@H](CCC(=O)[O-])[C@H]1CC[C@H]2[C@@H]3[C@H](O)C[C@H]4C[C@H](O)CC[C@]4(C)[C@H]3C[C@H](O)[C@]12C
- lithocholoyl-CoA [lithocholyl-CoA(4−)]: CHEBI:87438; formula C45H70N7O18P3S, charge -4; SMILES C[C@H](CCC(=O)SCCNC(=O)CCNC(=O)[C@H](O)C(C)(C)COP(=O)([O-])OP(=O)([O-])OC[C@H]1O[C@@H](n2cnc3c(N)ncnc32)[C@H](O)[C@@H]1OP(=O)([O-])[O-])[C@H]1CC[C@H]2[C@@H]3CC[C@@H]4C[C@H](O)CC[C@]4(C)[C@H]3CC[C@]12C
Right side:
- allocholoyl-CoA [allocholoyl-CoA(4−)]: CHEBI:137663; formula C45H70N7O20P3S, charge -4; SMILES C[C@H](CCC(=O)SCCNC(=O)CCNC(=O)[C@H](O)C(C)(C)COP(=O)([O-])OP(=O)([O-])OC[C@H]1O[C@@H](n2cnc3c(N)ncnc32)[C@H](O)[C@@H]1OP(=O)([O-])[O-])[C@H]1CC[C@H]2[C@@H]3[C@H](O)C[C@H]4C[C@H](O)CC[C@]4(C)[C@H]3C[C@H](O)[C@]12C
- lithocholate: CHEBI:29744; formula C24H39O3, charge -1; SMILES C[C@H](CCC(=O)[O-])[C@H]1CC[C@H]2[C@@H]3CC[C@@H]4C[C@H](O)CC[C@]4(C)[C@H]3CC[C@]12C
Reaction SMILES (left to right): [H][C@]12C[C@H](O)CC[C@]1(C)[C@@]1([H])C[C@H](O)[C@@]3(C)[C@@]([H])(CC[C@]3([H])[C@H](C)CCC(=O)[O-])[C@]1([H])[C@H](O)C2.[H][C@]12CC[C@@]3([H])[C@]4([H])CC[C@]([H])([C@]([H])(C)CCC(=O)SCCNC(=O)CCNC(=O)[C@H](O)C(C)(C)COP(=O)([O-])OP(=O)([O-])OC[C@H]5O[C@@H](N6C=NC7=C6N=CN=C7N)[C@H](O)[C@@H]5OP(=O)([O-])[O-])[C@@]4(C)CC[C@]3([H])[C@@]1(C)CC[C@@H](O)C2>>[H][C@]12C[C@H](O)CC[C@]1(C)[C@@]1([H])C[C@H](O)[C@@]3(C)[C@@]([H])(CC[C@]3([H])[C@]([H])(C)CCC(=O)SCCNC(=O)CCNC(=O)[C@H](O)C(C)(C)COP(=O)([O-])OP(=O)([O-])OC[C@H]3O[C@@H](N4C=NC5=C4N=CN=C5N)[C@H](O)[C@@H]3OP(=O)([O-])[O-])[C@]1([H])[C@H](O)C2.[H][C@]12CC[C@]3([H])[C@]([H])(CC[C@@]4(C)[C@@]3([H])CC[C@]4([H])[C@H](C)CCC(=O)[O-])[C@@]1(C)CC[C@@H](O)C2
Status: approved, chemically balanced.

Enzymes curated in Swiss-Prot (1 proteins, 1 organisms):
- Clostridium scindens (strain JCM 10418 / VPI 12708): baiF, Bile acid CoA-transferase BaiF (P19413; physiological direction left-to-right; experimental; PMID:22021638)

Literature: PMID:22021638
